Organism: Homo sapiens
Source: UniProt keyword, keyword

Members (37):
1. ANKLE2, ASPM, BUB1, CDK5RAP2, CDK6, CENPE, CEP135, CEP152, CIT, COPB2, CPAP, CTU2, KIF14, KNL1, LMNB1, LMNB2, MCPH1, MFSD2A, NCAPD2, NCAPD3, NCAPH, NUP37, PCDH12, PDCD6IP, PHC1, PNKP, PRUNE1, QARS1, RRP7A, SASS6, STIL, TCF4, TRAPPC14, TUBGCP4, WDFY3, WDR62, ZNF335

Category: Primary microcephaly